Metabolic dysregulation in bronchopulmonary dysplasia: Implications for identification of biomarkers and therapeutic approaches
Metabolic dysregulation in bronchopulmonary dysplasia: Implications for identification of biomarkers and therapeutic approaches. Li Yue, et al. Redox Biol. 2021 Dec;48:102104. PMC8710987, F3

VEGF-mediated metabolic reprogramming for angiogenesis and its involvement in BPD and associated comorbidities. VEGF upregulates the expression of glucose transporter 1 (Glut 1), PFKFB3, glucose-6-phosphate dehydrogenase (G6PD), and FABP4, leading to increased glucose uptake, glycolysis, activation of the pentose phosphate pathway (PPP), and lipid uptake and trafficking. This results in proliferation, migration, and tube formation of endothelial cells, which subsequently increases neovascularization. VEGF signal is reduced during the development of BPD and its associated pulmonary hypertension. It is altered in the brain as well, potentially leading to neurodevelopmental abnormalities.

Candidate Homo sapiens genes, from OCR of the figure and alias matching: G6PD, PFKFB3, FABP4
